Ac-Asp-Glu(3-)
Type: small molecule
Organism: Homo sapiens
Identifier: CHEBI:76931

Curated causal relations that act on it:
NAALAD2 (N-acetylated-alpha-linked acidic dipeptidase 2) down-regulates the quantity of Ac-Asp-Glu(3-) (small molecule) by chemical modification.
  Evidence (PMID 10085079; Homo sapiens): The neuropeptide N-acetyl-L-aspartate-L-glutamate (NAAG)1 is expressed both in the central nervous system and in the periphery. Hydrolysis of the neuropeptide N-acetyl-L-aspartyl-L-glutamate (NAAG) by N-acetylated alpha-linked acidic dipeptidase (NAALADase) to release glutamate may be important in a number of neurodegenerative disorders in which excitotoxic mechanisms are implicated.